Organism: Homo sapiens

## Subunits
Transcription factor E2F4 (E2F4, UniProt Q16254). Transcription activator that binds DNA cooperatively with DP proteins through the E2 recognition site, 5'-TTTC[CG]CGC-3' found in the promoter region of a number of genes whose products are involved in cell cycle regulation or in DNA replication. The DRTF1/E2F complex functions in the control of cell-cycle progression from G1 to S phase. E2F4 binds with high affinity to RBL1 and RBL2. In some instances can also bind RB1. Specifically required for multiciliate cell differentiation: together with MCIDAS and E2F5, binds and activate genes required for centriole biogenesis.
Transcription factor E2F5 (E2F5, UniProt Q15329). Transcriptional activator that binds to E2F sites, these sites are present in the promoter of many genes whose products are involved in cell proliferation. May mediate growth factor-initiated signal transduction. It is likely involved in the early responses of resting cells to growth factor stimulation. Specifically required for multiciliate cell differentiation: together with MCIDAS and E2F5, binds and activate genes required for centriole biogenesis.
Retinoblastoma-like protein 1 (RBL1, UniProt P28749). Key regulator of entry into cell division. Directly involved in heterochromatin formation by maintaining overall chromatin structure and, in particular, that of constitutive heterochromatin by stabilizing histone methylation. Recruits and targets histone methyltransferases SUV420H1 and SUV420H2, leading to epigenetic transcriptional repression. Controls histone H4 'Lys-20' trimethylation. Probably acts as a transcription repressor by recruiting chromatin-modifying enzymes to promoters. Potent inhibitor of E2F-mediated trans-activation. Forms a complex with adenovirus E1A and with SV40 large T antigen. May bind and modulate functionally certain cellular proteins with which T and E1A compete for pocket binding. May act as a tumor suppressor.
Mothers against decapentaplegic homolog 3 (SMAD3, UniProt P84022). Receptor-regulated SMAD (R-SMAD) that is an intracellular signal transducer and transcriptional modulator activated by TGF-beta (transforming growth factor) and activin type 1 receptor kinases. Binds the TRE element in the promoter region of many genes that are regulated by TGF-beta and, on formation of the SMAD3/SMAD4 complex, activates transcription. Also can form a SMAD3/SMAD4/JUN/FOS complex at the AP-1/SMAD site to regulate TGF-beta-mediated transcription. Has an inhibitory effect on wound healing probably by modulating both growth and migration of primary keratinocytes and by altering the TGF-mediated chemotaxis of monocytes. This effect on wound healing appears to be hormone-sensitive. Regulator of chondrogenesis and osteogenesis and inhibits early healing of bone fractures. Positively regulates PDPK1 kinase activity by stimulating its dissociation from the 14-3-3 protein YWHAQ which acts as a negative regulator.
Mothers against decapentaplegic homolog 4 (SMAD4, UniProt Q13485). In muscle physiology, plays a central role in the balance between atrophy and hypertrophy. When recruited by MSTN, promotes atrophy response via phosphorylated SMAD2/4. MSTN decrease causes SMAD4 release and subsequent recruitment by the BMP pathway to promote hypertrophy via phosphorylated SMAD1/5/8. Acts synergistically with SMAD1 and YY1 in bone morphogenetic protein (BMP)-mediated cardiac-specific gene expression. Binds to SMAD binding elements (SBEs) (5'-GTCT/AGAC-3') within BMP response element (BMPRE) of cardiac activating regions (By similarity). Common SMAD (co-SMAD) is the coactivator and mediator of signal transduction by TGF-beta (transforming growth factor). Component of the heterotrimeric SMAD2/SMAD3-SMAD4 complex that forms in the nucleus and is required for the TGF-mediated signaling. Promotes binding of the SMAD2/SMAD4/FAST-1 complex to DNA and provides an activation function required for SMAD1 or SMAD2 to stimulate transcription. Component of the multimeric SMAD3/SMAD4/JUN/FOS complex which forms at the AP1 promoter site; required for synergistic transcriptional activity in response to TGF-beta. May act as a tumor suppressor. Positively regulates PDPK1 kinase activity by stimulating its dissociation from the 14-3-3 protein YWHAQ which acts as a negative regulator.
Transcription factor Dp-1 (TFDP1, UniProt Q14186). Can stimulate E2F-dependent transcription. Binds DNA cooperatively with E2F family members through the E2 recognition site, 5'-TTTC[CG]CGC-3', found in the promoter region of a number of genes whose products are involved in cell cycle regulation or in DNA replication. The E2F1:DP complex appears to mediate both cell proliferation and apoptosis. Blocks adipocyte differentiation by repressing CEBPA binding to its target gene promoters (PubMed:20176812).

Enzyme or complex: SMAD3/4-E2F4/5-p107-DP1 complex